A biosynthetic gene cluster
Organism: Streptomyces clavuligerus (NCBI taxon 1901)
Biosynthetic class: other
Locus: AY258009.2
Annotation: completeness unknown, quality questionable.

Genes, in cluster order
- AAP13500.1 (41 aa, + strand): Orf11
- AAP13501.1 (458 aa, + strand): Orf12
- AAP13502.1 (340 aa, + strand): Orf13. predicted role: transport
- AAP13503.1 (339 aa, - strand): Orf14
- AAP13504.1 (562 aa, - strand): Orf15. predicted role: transport
- AAP13505.1 (401 aa, - strand): Orf16
- AAP13506.1 (437 aa, - strand): Orf17. predicted role: biosynthetic, additional
- AAP13507.1 (494 aa, - strand): Orf18
- AAP13508.1 (717 aa, + strand): Orf19
- AAR16180.1 (389 aa, + strand): Orf20. predicted role: biosynthetic, additional; domains p450

References: PMID 14693539

This cluster makes clavulanic acid (MIBiG BGC0000844).

Compounds
- clavulanic acid: C8H9NO5, 199.0481 Da; SMILES OC\C=C1\O[C@@H]2CC(=O)N2[C@H]1C(O)=O; bioactivity: antibacterial, inhibitor; database ids npatlas:NPA019639, pubchem:5280980